Pathway figure: Novel regulatory role of neuropilin-1 in endothelial-to-mesenchymal transition and fibrosis in pancreatic ductal adenocarcinoma
Paper: Novel regulatory role of neuropilin-1 in endothelial-to-mesenchymal transition and fibrosis in pancreatic ductal adenocarcinoma. Pratiek N. Matkar, et al. Oncotarget. 2016 Oct 25;7(43):69489-69506. PMC5342493, F5
Automatic matches of the figure's words to Homo sapiens gene names (unchecked): NRP1, TGFB1, SMAD2, CDH5

Caption: Endothelial cell-specific loss of NRP-1 down-regulates and deactivates TGFβ signaling and its receptors leading to reduced pSMAD2, Slug, CTGF and Collagen 1. The reduction in the levels of transcription factor Slug further up-regulates the expression of endothelial markers like VE-cadherin and CD31, limiting EndMT. Contrastingly, overexpression of NRP-1 exacerbates the TGFβ-induced EndMT and associated tumor fibrosis.
